A drug

[Properties]
Formula: C11H12ClNO3S
Exact mass: 273.0226
Mol weight: 273.74

[Efficacy]
Muscle relaxant

[Class]
Musculo-skeletal system agent
DG02029  Muscle relaxant
DG01974  Centrally acting muscle relaxant

Name of this drug: Chlormezanone (JAN/INN)
KEGG drug D00268
Also called: Trancopal (TN)

[Classification]
Anatomical Therapeutic Chemical (ATC) classification > M MUSCULO-SKELETAL SYSTEM > M03 MUSCLE RELAXANTS > M03B MUSCLE RELAXANTS, CENTRALLY ACTING AGENTS > M03BB Oxazol, thiazine, and triazine derivatives > M03BB02 Chlormezanone
Drug groups > Musculo-skeletal system agent > DG02029  Muscle relaxant > DG01974  Centrally acting muscle relaxant

[Comment]
Thiazine derivative
ATC code: M03BB02

[Cross-references]
CAS: 80-77-3
PubChem: 7847334
ChEBI: 3619
LigandBox: D00268
J-GLOBAL: J3.854G
